Organism: Homo sapiens (Human)

Sub-pathway: succinyl-CoA from propanoyl-CoA
Step 1 of 3: Propionyl-CoA carboxylase alpha chain, mitochondrial, gene PCCA, UniProt P05165, EC 6.4.1.3
  propanoyl-CoA + hydrogencarbonate + ATP => (S)-methylmalonyl-CoA + ADP + phosphate + H(+) [RHEA:23720] PMID:6765947, PMID:8434582
  butanoyl-CoA + hydrogencarbonate + ATP => (2S)-ethylmalonyl-CoA + ADP + phosphate + H(+) [RHEA:59520]
  Cofactors: Mg(2+), Mn(2+), biotin
  Location: Mitochondrion matrix
  Evidence for the pathway: experimental (PMID:6765947, PMID:8434582)
Step 1 of 3: Propionyl-CoA carboxylase beta chain, mitochondrial, gene PCCB, UniProt P05166, EC 6.4.1.3
  propanoyl-CoA + hydrogencarbonate + ATP => (S)-methylmalonyl-CoA + ADP + phosphate + H(+) [RHEA:23720] PMID:15890657, PMID:6765947
  butanoyl-CoA + hydrogencarbonate + ATP => (2S)-ethylmalonyl-CoA + ADP + phosphate + H(+) [RHEA:59520]
  Location: Mitochondrion matrix
  Function: This is one of the 2 subunits of the biotin-dependent propionyl-CoA carboxylase (PCC), a mitochondrial enzyme involved in the catabolism of odd chain fatty acids, branched-chain amino acids isoleucine, threonine, methionine, and valine and other metabolites (PubMed:15890657, PubMed:6765947). Propionyl-CoA carboxylase catalyzes the carboxylation of propionyl-CoA/propanoyl-CoA to D-methylmalonyl-CoA/(S)-methylmalonyl-CoA (PubMed:15890657, PubMed:6765947). Within the holoenzyme, the alpha subunit catalyzes the ATP-dependent carboxylation of the biotin carried by the biotin carboxyl carrier (BCC) domain, while the beta subunit then transfers the carboxyl group from carboxylated biotin to propionyl-CoA (By similarity). Propionyl-CoA carboxylase also significantly acts on butyryl-CoA/butanoyl-CoA, which is converted to ethylmalonyl-CoA/(2S)-ethylmalonyl-CoA at a much lower rate (PubMed:6765947). Other alternative minor substrates include (2E)-butenoyl-CoA/crotonoyl-CoA (By similarity).
  Evidence for the pathway: experimental (PMID:15890657, PMID:6765947)

Pathway: propanoyl-CoA degradation (metabolic intermediate metabolism) in Homo sapiens (Human).
